Organism: Homo sapiens
EC: 3.6.4.-
Specific function: Probable transcription regulator.

Associated metabolites:
Adenosine triphosphate; Water; ADP; Phosphate

Gene Ontology:
Biological process: chromatin remodeling; transcription, DNA-dependent; regulation of transcription, DNA-dependent; nervous system development
Cellular component: nucleus
Molecular function: ATP binding; chromatin binding; DNA binding; ATP-dependent helicase activity

Protein: Chromodomain-helicase-DNA-binding protein 6 (gene CHD6, UniProt Q8TD26, HMDBP11643, locus 20q12); also called CHD-6, ATP-dependent helicase CHD6, Radiation-induced gene B protein